# Extracellular
Organism: Homo sapiens
Source: Wang, location

Members (13):
- BDNF, COL1A1, FASLG, FGA, FN1, GDF15, IGF1, NGF, PENK, PRSS1, RELN, VTN, WNT6